L-methionine biosynthesis via salvage pathway in Actinobacillus succinogenes (strain ATCC 55618 / DSM 22257 / CCUG 43843 / 130Z)

Class: Amino-acid biosynthesis

Sub-pathway: S-methyl-5-thio-alpha-D-ribose 1-phosphate from S-methyl-5'-thioadenosine (hydrolase route)
Step 1 of 2: 5'-methylthioadenosine/S-adenosylhomocysteine nucleosidase, gene mtnN (Asuc_1510), UniProt A6VPH1, EC 3.2.2.9
  S-adenosyl-L-homocysteine + H2O = S-(5-deoxy-D-ribos-5-yl)-L-homocysteine + adenine [RHEA:17805]
  S-methyl-5'-thioadenosine + H2O = 5-(methylsulfanyl)-D-ribose + adenine [RHEA:13617]
  5'-deoxyadenosine + H2O => 5-deoxy-D-ribose + adenine [RHEA:29859]
  Function: Catalyzes the irreversible cleavage of the glycosidic bond in both 5'-methylthioadenosine (MTA) and S-adenosylhomocysteine (SAH/AdoHcy) to adenine and the corresponding thioribose, 5'-methylthioribose and S-ribosylhomocysteine, respectively. Also cleaves 5'-deoxyadenosine, a toxic by-product of radical S-adenosylmethionine (SAM) enzymes, into 5-deoxyribose and adenine.
  Evidence for the pathway: by sequence model
